IL2RB: pathway-derived functional interactions
Reactome functional interaction network. Organism: Homo sapiens.

IL2RB acts on [activation, catalysis, same complex, shared input] IRS1, SHC1.
IL2RB acts on [activation, catalysis] HRAS, KRAS, NRAS.
IL2RB acts on [activation, same complex, same reaction] SOCS1.
IL2RB acts on [activation, same complex, shared input] GRB2, PIK3CA, PIK3R1, STAT3.
IL2RB acts on [activation, same reaction] MAP2K1, MAP2K2, MAPK14.
IL2RB acts on [activation] AKT1, CBL, CRKL, IKZF3, MAPK11, MAPK8, MAPK9, PRKCB, PRKCE, PRKCZ, SGMS1, SMPD1, STAT1, UGCG.
IL2RB acts on [catalysis, same complex, shared input] IRS2, PIK3CB, SOS1.
IL2RB acts on [catalysis] SLA2, SOS2.
IL2RB acts on and is acted on by [activation] RHOA.
IL2RB acts on and is inhibited (-) by [activation, inhibition, same complex, same reaction] SOCS3.
IL2RB acts on and is inhibited (-) by [activation, inhibition, same complex, shared input] PTPN11.
IL2RB acts on and is inhibited (-) by [activation, inhibition] DOK2.
IL2RB inhibits (-) [inhibition, same complex, shared input] IL2, IL2RA, IL2RG, JAK3.
IL2RB is acted on by [activation] B2M, CD247, CD3D, CD3E, CD3G, CD8A, CD8B, HLA-A, TRAV3, TRB.
IL2RB is acted on by [expression control] EGR1, ETS1, SP1, WT1.
IL2RB is functionally linked, without direction, to [activation, inhibition, same complex, shared input] STAT5A, STAT5B.
IL2RB is functionally linked, without direction, to [same complex, same reaction, shared input] JAK1, JAK2, LCK.
IL2RB is functionally linked, without direction, to [same complex, same reaction] CISH.
IL2RB is functionally linked, without direction, to [same complex, shared input] CXCL8, CXCR1, GAB2, IL10RA, IL11RA, IL13RA1, IL13RA2, IL15, IL15RA, IL20RA, IL21, IL23A, IL3RA, IL4R, IL5RA, IL6ST, INPP5D, INPPL1, MAPK1, MAPK3, PIK3CD, PTK2B, SOCS2, STAM, STAM2, SYK.
IL2RB is functionally linked, without direction, to [same complex] FYN, PTPN6.
IL2RB is functionally linked, without direction, to [same reaction] IL12A, IL12B, IL12RB1, IL12RB2, RAF1, TYK2.
IL2RB is inhibited by (-) [inhibition] RASA1.